MNXR114242: LysW-L-ornithine amidohydrolase

Reaction: alpha-Aminoadipate carrier protein LysW + L-ornithine = C-terminal-gamma-(L-ornithyl)-L-glutamyl residue + H2O
Not balanced or not checked.
Compounds:
- alpha-Aminoadipate carrier protein LysW (MNXM10647; keggC:C19885), C5H8NO4*, charge 0, SMILES [*]N[C@@H](CCC(=O)O)C(=O)O
- L-ornithine (MNXM741175; chebi:46911), C5H13N2O2, charge 1, SMILES [NH3+]CCC[C@H]([NH3+])C(=O)[O-]
- C-terminal-gamma-(L-ornithyl)-L-glutamyl residue (MNXM147041; chebi:136763), C10H17N3O5*, charge -1, SMILES [*]N[C@@H](CCC(=O)N[C@@H](CCC[NH3+])C(=O)[O-])C(=O)[O-]
- H2O (WATER; mnx:WATER), H2O, charge 0, SMILES [H]O[H]
EC numbers: 3.5.1.132 ([amino group carrier protein]-ornithine hydrolase)

The same reaction in each source database:
- KEGG R10933 (LysW-L-ornithine amidohydrolase): LysW-L-ornithine + H2O <=> L-Ornithine + alpha-Aminoadipate carrier protein LysW
- ModelSEED rxn47731: H2O + LysW-L-ornithine = Ornithine + alpha-Aminoadipate carrier protein LysW
